Neurotoxins
Homo sapiens, Comparative Toxicogenomics Database, MeSH D009498

Interactions in context:
- GSTP1 protein polymorphism affects the susceptibility to Neurotoxins (PMID 9802272)
